Ntng1 (MGI:MGI:1934028)
GO-CAM causal activity model. Organism: Mus musculus.

Annotated activities:
- Ntng1 acts causally upstream of or within axonogenesis [PMID 11804778]
- Ntng1 has protein binding; input Lrrc4c [PMID 16980967]
Other statements:
- Ntng1 (located in plasma membrane) [PMID 11804778]